a C27-steroid (cpd39698) in ModelSEED biochemistry

formula C27H48, charge 0; SMILES CC(C)CCCC(C)C1CCC2C3CCC4CCCCC4(C)C3CCC12C; InChIKey XIIAYQZJNBULGD-UHFFFAOYSA-N

Synonyms: a C27 steroid

MetaCyc C27-Steroids; ChEBI 188919

Consumed in:
- O2 + a C27-steroid + reduced [NADPH--hemoprotein reductase] <=> H2O + H+ + a (22S)-22-hydroxy C27-steroid + oxidized [NADPH--hemoprotein reductase] (rxn56845)
- O2 + Reduced flavin + a C27-steroid <=> H2O + H+ + Flavin + a (22S)-22-hydroxy C27-steroid (rxn59809)